# Allobetulin
KEGG compound C15274
Also called: Allobetulinol; 19beta,28-Epoxy-18alpha-oleanan-3beta-ol

Properties
* Formula: C30H50O2
* Exact mass: 442.3811
* Mol weight: 442.72

Classification
* Phytochemical compounds > Terpenoids > Triterpenoids (C30) > Dammarenes

Cross-references
* CAS: 1617-72-7
* PubChem: 17396271
* KNApSAcK: C00043263
* NIKKAJI: J14.387A
